A drug

Properties
* Formula: C22H19ClO3
* Exact mass: 366.1023
* Mol weight: 366.83

Efficacy
* Antifungal (pneumocystic)

Diseases
* Pneumocystis jiroveci pneumonia

Targets
* Cytochrome b

Interactions
* Drug interaction

This drug is Atovaquone (JAN/USP/INN).
KEGG drug D00236
Also called: Mepron (TN)

Classification
* Anatomical Therapeutic Chemical (ATC) classification > P ANTIPARASITIC PRODUCTS, INSECTICIDES AND REPELLENTS > P01 ANTIPROTOZOALS > P01A AGENTS AGAINST AMOEBIASIS AND OTHER PROTOZOAL DISEASES > P01AX Other agents against amoebiasis and other protozoal diseases > P01AX06 Atovaquone
* USP drug classification > Antiparasitics > Antiprotozoals > Atovaquone
* Therapeutic category of drugs in Japan > 6  Agents against pathologic organisms and parasites > 62  Chemotherapeutics > 629  Miscellaneous > 6290  Miscellaneous
* Antimicrobials > Antiparasitics > Agents against Amebiasis and other antiprotozoals > Others
* New drug approvals in Japan [br08318.html] > Drugs with new active ingredients

Comment
* Naphthoquinone derivative
* Same as: C06835
* Therapeutic category: 6290
* ATC code: P01AX06
* Product: D00236<JP/US>
* Product (mixture): D02472<JP/US>

Cross-references
* CAS: 95233-18-4
* PubChem: 7847303
* PDB-CCD: AOQ[PDBj]
* LigandBox: D00236
* NIKKAJI: J389.528I
